PRDX4 (Homo sapiens): relations recorded in Comparative Toxicogenomics Database
Gene-to-gene relations here were derived automatically, often by joining two papers through a shared chemical. They need not mean that one gene acts on the other.

PRDX4 controls expression of IL1B [PMID 20446767]; MMP2 [PMID 20446767]; MMP3 [PMID 20446767]; MMP7 [PMID 20446767]; MMP9 [PMID 20446767]; PRDX1 [PMID 20446767]; PRDX2 [PMID 20446767]; PRDX3 [PMID 20446767]; PRDX5 [PMID 20446767]; PRDX6 [PMID 20446767]; TNF [PMID 20446767].
PRDX4 has its state changed by AQP7 [PMID 11972053, 32406909]; AQP9 [PMID 11972053, 19341753, 32406909]; AS3MT [PMID 28537708, 32406909]; CTSL [PMID 23968587, 32406909]; GSTO1 [PMID 16930657, 32406909]; OGA; PNP [PMID 12928150, 19248796, 32406909]; SLCO1B1 [PMID 16479312, 32406909].
PRDX4 is affected by (+)-catechin [PMID 35883890]; (-)-quinic acid [PMID 21751221]; 16beta-hydroxyestrone [PMID 18272409]; 17beta-estradiol [PMID 18272409]; 2,3,7,8-tetrachlorodibenzodioxine [PMID 11007951, 19465110, 33387578]; 2-methoxy-17beta-estradiol [PMID 18272409]; Arsenic Trioxide [PMID 19364129]; Bisphenol B [PMID 34186270]; CD437 [PMID 12958071]; Enterolactone [PMID 19167446]; N(alpha)-methyl-L-tryptophan [PMID 31054353]; Vitamin E [PMID 19244175]; aflatoxin B1 [PMID 27153756]; arsenite(3-) [PMID 32406909]; atrazine [PMID 22378314]; benzo[a]pyrene [PMID 22228805, 27901495, 31255691]; bilirubin IXalpha [PMID 20196124]; bisphenol A [PMID 24909818, 30903817, 34186270, 37567409]; cadmium atom [PMID 33040242, 35301059]; cannabidiol [PMID 30096889]; copper(II) sulfate [PMID 19549813]; coumestrol [PMID 19167446]; cycloheximide [PMID 11007951]; cyclosporin A [PMID 20106945, 25562108]; cyfluthrin [PMID 31330490].
PRDX4 is affected by dibenzo[a,l]pyrene [PMID 31255691]; dioxygen [PMID 35883890]; doxorubicin [PMID 29385562, 29803840]; enzyme inhibitor [PMID 23301498]; hydrogen peroxide [PMID 19902159, 21751221]; ivermectin [PMID 32959892]; methyl methanesulfonate [PMID 23649840, 26011545]; methylmercury chloride [PMID 29581082]; ozone [PMID 23033980]; paracetamol [PMID 25704631, 34390818]; phenobarbital [PMID 19159669]; quercetin [PMID 15221776]; ribonucleotide; sodium arsenite [PMID 29301061, 34032870, 37682722]; streptozocin; sunitinib [PMID 31533062]; valproic acid [PMID 25979313, 26272509]; vorinostat [PMID 20543569].
PRDX4 is in a complex with G3BP1.